1-Butanol (part 1 of 5)
Homo sapiens, Comparative Toxicogenomics Database, MeSH D020001

1-Butanol affects the localization of protein:
- GRM1, GRM5 (PMID 15470141)
- PRKCB (PMID 15067001)

1-Butanol affects the folding of protein:
- GH1 (PMID 11064379)

1-Butanol results in decreased activity of protein:
- RPS6KB2 (PMID 12087098)

Interactions in context:
- 1-Butanol inhibits the reaction [Linoleic Acid inhibits the reaction [ABCA1 protein results in increased export of Cholesterol]] (PMID 16118212)
- [[Gasoline co-treated with 1-Butanol] results in increased abundance of [Particulate Matter co-treated with Polycyclic Aromatic Hydrocarbons]] which results in increased expression of ABCA1 mRNA (PMID 29432896)
- [[Gasoline co-treated with 1-Butanol] results in increased abundance of [Particulate Matter co-treated with Polycyclic Aromatic Hydrocarbons]] which results in increased expression of ABCC1 mRNA (PMID 29432896)
- [[Gasoline co-treated with 1-Butanol] results in increased abundance of [Particulate Matter co-treated with Polycyclic Aromatic Hydrocarbons]] which results in increased expression of ABCC3 mRNA (PMID 29432896)
- [[Gasoline co-treated with 1-Butanol] results in increased abundance of [Particulate Matter co-treated with Polycyclic Aromatic Hydrocarbons]] which results in increased expression of ABLIM1 mRNA (PMID 29432896)
- [[Gasoline co-treated with 1-Butanol] results in increased abundance of [Particulate Matter co-treated with Polycyclic Aromatic Hydrocarbons]] which results in increased expression of ACADVL mRNA (PMID 29432896)
- [[Gasoline co-treated with 1-Butanol] results in increased abundance of [Particulate Matter co-treated with Polycyclic Aromatic Hydrocarbons]] which results in increased expression of ACD mRNA (PMID 29432896)
- [[Gasoline co-treated with 1-Butanol] results in increased abundance of [Particulate Matter co-treated with Polycyclic Aromatic Hydrocarbons]] which results in decreased expression of ACSL1 mRNA (PMID 29432896)
- [[Gasoline co-treated with 1-Butanol] results in increased abundance of [Particulate Matter co-treated with Polycyclic Aromatic Hydrocarbons]] which results in increased expression of ACTB mRNA (PMID 29432896)
- [[Gasoline co-treated with 1-Butanol] results in increased abundance of [Particulate Matter co-treated with Polycyclic Aromatic Hydrocarbons]] which results in increased expression of ACTN4 mRNA (PMID 29432896)
- [[Gasoline co-treated with 1-Butanol] results in increased abundance of [Particulate Matter co-treated with Polycyclic Aromatic Hydrocarbons]] which results in increased expression of ADAM15 mRNA (PMID 29432896)
- [[Gasoline co-treated with 1-Butanol] results in increased abundance of [Particulate Matter co-treated with Polycyclic Aromatic Hydrocarbons]] which results in increased expression of ADAP1 mRNA (PMID 29432896)
- [[Gasoline co-treated with 1-Butanol] results in increased abundance of [Particulate Matter co-treated with Polycyclic Aromatic Hydrocarbons]] which results in increased expression of ADGRG1 mRNA (PMID 29432896)
- [[Gasoline co-treated with 1-Butanol] results in increased abundance of [Particulate Matter co-treated with Polycyclic Aromatic Hydrocarbons]] which results in increased expression of ADIRF mRNA (PMID 29432896)
- [[Gasoline co-treated with 1-Butanol] results in increased abundance of [Particulate Matter co-treated with Polycyclic Aromatic Hydrocarbons]] which results in increased expression of ADORA2B mRNA (PMID 29432896)
- [[Gasoline co-treated with 1-Butanol] results in increased abundance of [Particulate Matter co-treated with Polycyclic Aromatic Hydrocarbons]] which results in increased expression of ADRM1 mRNA (PMID 29432896)
- [[Gasoline co-treated with 1-Butanol] results in increased abundance of [Particulate Matter co-treated with Polycyclic Aromatic Hydrocarbons]] which results in decreased expression of AFAP1 mRNA (PMID 29432896)
- [[Gasoline co-treated with 1-Butanol] results in increased abundance of [Particulate Matter co-treated with Polycyclic Aromatic Hydrocarbons]] which results in increased expression of AGPAT2 mRNA (PMID 29432896)
- [[Gasoline co-treated with 1-Butanol] results in increased abundance of [Particulate Matter co-treated with Polycyclic Aromatic Hydrocarbons]] which results in increased expression of AGRN mRNA (PMID 29432896)
- 1-Butanol inhibits the reaction [AGT protein results in increased phosphorylation of and results in increased activity of MAPK1 protein] (PMID 12890486)
- 1-Butanol inhibits the reaction [AGT protein results in increased phosphorylation of and results in increased activity of MAPK3 protein] (PMID 12890486)
- [[Gasoline co-treated with 1-Butanol] results in increased abundance of [Particulate Matter co-treated with Polycyclic Aromatic Hydrocarbons]] which results in increased expression of AIF1L mRNA (PMID 29432896)
- [[Gasoline co-treated with 1-Butanol] results in increased abundance of [Particulate Matter co-treated with Polycyclic Aromatic Hydrocarbons]] which results in increased expression of AKAP12 mRNA (PMID 29432896)
- [[Gasoline co-treated with 1-Butanol] results in increased abundance of [Particulate Matter co-treated with Polycyclic Aromatic Hydrocarbons]] which results in increased expression of AKR1C3 mRNA (PMID 29432896)
- [[Gasoline co-treated with 1-Butanol] results in increased abundance of [Particulate Matter co-treated with Polycyclic Aromatic Hydrocarbons]] which results in decreased expression of AKR1D1 mRNA (PMID 29432896)
- 1-Butanol inhibits the reaction [P2RY1 protein results in increased phosphorylation of and results in increased activity of AKT1 protein] (PMID 16236484)
- 1-Butanol inhibits the reaction [PDGFB protein results in increased phosphorylation of AKT1 protein] (PMID 15919668)
- [[Gasoline co-treated with 1-Butanol] results in increased abundance of [Particulate Matter co-treated with Polycyclic Aromatic Hydrocarbons]] which results in increased expression of AKT1 mRNA (PMID 29432896)
- [[Gasoline co-treated with 1-Butanol] results in increased abundance of [Particulate Matter co-treated with Polycyclic Aromatic Hydrocarbons]] which results in increased expression of ALDH1A3 mRNA (PMID 29432896)
- [[Gasoline co-treated with 1-Butanol] results in increased abundance of [Particulate Matter co-treated with Polycyclic Aromatic Hydrocarbons]] which results in increased expression of ALDH3A1 mRNA (PMID 29432896)
- [[Gasoline co-treated with 1-Butanol] results in increased abundance of [Particulate Matter co-treated with Polycyclic Aromatic Hydrocarbons]] which results in increased expression of ALDH3A2 mRNA (PMID 29432896)
- [[Gasoline co-treated with 1-Butanol] results in increased abundance of [Particulate Matter co-treated with Polycyclic Aromatic Hydrocarbons]] which results in increased expression of ALDOA mRNA (PMID 29432896)
- [[Gasoline co-treated with 1-Butanol] results in increased abundance of [Particulate Matter co-treated with Polycyclic Aromatic Hydrocarbons]] which results in decreased expression of ALDOC mRNA (PMID 29432896)
- 1-Butanol inhibits the reaction [Calcimycin results in increased activity of and results in increased localization of ALOX5 protein] (PMID 18218859)
- 1-Butanol inhibits the reaction [Thapsigargin results in increased activity of and results in increased localization of ALOX5 protein] (PMID 18218859)
- 1-oleoyl-2-acetoyl-sn-glycerol inhibits the reaction [1-Butanol inhibits the reaction [Calcimycin results in increased activity of and results in increased localization of ALOX5 protein]] (PMID 18218859)
- 1-oleoyl-2-acetoyl-sn-glycerol inhibits the reaction [1-Butanol inhibits the reaction [Thapsigargin results in increased activity of and results in increased localization of ALOX5 protein]] (PMID 18218859)
- [[Gasoline co-treated with 1-Butanol] results in increased abundance of [Particulate Matter co-treated with Polycyclic Aromatic Hydrocarbons]] which results in decreased expression of AMD1 mRNA (PMID 29432896)
- [[Gasoline co-treated with 1-Butanol] results in increased abundance of [Particulate Matter co-treated with Polycyclic Aromatic Hydrocarbons]] which results in decreased expression of AMY1B mRNA (PMID 29432896)
- [[Gasoline co-treated with 1-Butanol] results in increased abundance of [Particulate Matter co-treated with Polycyclic Aromatic Hydrocarbons]] which results in decreased expression of ANAPC1 mRNA (PMID 29432896)
- [[Gasoline co-treated with 1-Butanol] results in increased abundance of [Particulate Matter co-treated with Polycyclic Aromatic Hydrocarbons]] which results in increased expression of ANAPC5 mRNA (PMID 29432896)
- [[Gasoline co-treated with 1-Butanol] results in increased abundance of [Particulate Matter co-treated with Polycyclic Aromatic Hydrocarbons]] which results in decreased expression of ANXA2P3 mRNA (PMID 29432896)
- [[Gasoline co-treated with 1-Butanol] results in increased abundance of [Particulate Matter co-treated with Polycyclic Aromatic Hydrocarbons]] which results in increased expression of ANXA8 mRNA (PMID 29432896)
- [[Gasoline co-treated with 1-Butanol] results in increased abundance of [Particulate Matter co-treated with Polycyclic Aromatic Hydrocarbons]] which results in increased expression of APBB3 mRNA (PMID 29432896)
- [[Gasoline co-treated with 1-Butanol] results in increased abundance of [Particulate Matter co-treated with Polycyclic Aromatic Hydrocarbons]] which results in decreased expression of ARAP3 mRNA (PMID 29432896)
- [[Gasoline co-treated with 1-Butanol] results in increased abundance of [Particulate Matter co-treated with Polycyclic Aromatic Hydrocarbons]] which results in increased expression of ARF5 mRNA (PMID 29432896)
- 1-Butanol inhibits the reaction [ARF6 protein affects the reaction [N-Formylmethionine Leucyl-Phenylalanine results in increased abundance of Superoxides]] (PMID 10931844)
- 1-Butanol inhibits the reaction [ARF6 protein mutant form promotes the reaction [N-Formylmethionine Leucyl-Phenylalanine results in increased abundance of Superoxides]] (PMID 10931844)
- [[Gasoline co-treated with 1-Butanol] results in increased abundance of [Particulate Matter co-treated with Polycyclic Aromatic Hydrocarbons]] which results in increased expression of ARFGAP1 mRNA (PMID 29432896)
- [[Gasoline co-treated with 1-Butanol] results in increased abundance of [Particulate Matter co-treated with Polycyclic Aromatic Hydrocarbons]] which results in increased expression of ARHGAP23 mRNA (PMID 29432896)
- [[Gasoline co-treated with 1-Butanol] results in increased abundance of [Particulate Matter co-treated with Polycyclic Aromatic Hydrocarbons]] which results in increased expression of ARHGEF16 mRNA (PMID 29432896)
- [[Gasoline co-treated with 1-Butanol] results in increased abundance of [Particulate Matter co-treated with Polycyclic Aromatic Hydrocarbons]] which results in increased expression of ARHGEF5 mRNA (PMID 29432896)
- [[Gasoline co-treated with 1-Butanol] results in increased abundance of [Particulate Matter co-treated with Polycyclic Aromatic Hydrocarbons]] which results in decreased expression of ARID5B mRNA (PMID 29432896)
- [[Gasoline co-treated with 1-Butanol] results in increased abundance of [Particulate Matter co-treated with Polycyclic Aromatic Hydrocarbons]] which results in decreased expression of ARPC5 mRNA (PMID 29432896)
- [[Gasoline co-treated with 1-Butanol] results in increased abundance of [Particulate Matter co-treated with Polycyclic Aromatic Hydrocarbons]] which results in increased expression of ARPP19 mRNA (PMID 29432896)
- [[Gasoline co-treated with 1-Butanol] results in increased abundance of [Particulate Matter co-treated with Polycyclic Aromatic Hydrocarbons]] which results in increased expression of ARSI mRNA (PMID 29432896)
- [[Gasoline co-treated with 1-Butanol] results in increased abundance of [Particulate Matter co-treated with Polycyclic Aromatic Hydrocarbons]] which results in increased expression of ARTN mRNA (PMID 29432896)
- [[Gasoline co-treated with 1-Butanol] results in increased abundance of [Particulate Matter co-treated with Polycyclic Aromatic Hydrocarbons]] which results in increased expression of ASNS mRNA (PMID 29432896)
- [[Gasoline co-treated with 1-Butanol] results in increased abundance of [Particulate Matter co-treated with Polycyclic Aromatic Hydrocarbons]] which results in increased expression of ASS1 mRNA (PMID 29432896)
- [[Gasoline co-treated with 1-Butanol] results in increased abundance of [Particulate Matter co-treated with Polycyclic Aromatic Hydrocarbons]] which results in increased expression of ASS1P11 mRNA (PMID 29432896)
- [[Gasoline co-treated with 1-Butanol] results in increased abundance of [Particulate Matter co-treated with Polycyclic Aromatic Hydrocarbons]] which results in increased expression of ATP2A2 mRNA (PMID 29432896)
- [[Gasoline co-treated with 1-Butanol] results in increased abundance of [Particulate Matter co-treated with Polycyclic Aromatic Hydrocarbons]] which results in increased expression of ATP2B4 mRNA (PMID 29432896)
- [[Gasoline co-treated with 1-Butanol] results in increased abundance of [Particulate Matter co-treated with Polycyclic Aromatic Hydrocarbons]] which results in decreased expression of ATP5MJ mRNA (PMID 29432896)
- [[Gasoline co-treated with 1-Butanol] results in increased abundance of [Particulate Matter co-treated with Polycyclic Aromatic Hydrocarbons]] which results in increased expression of ATP6V0C mRNA (PMID 29432896)
- [[Gasoline co-treated with 1-Butanol] results in increased abundance of [Particulate Matter co-treated with Polycyclic Aromatic Hydrocarbons]] which results in increased expression of ATP9A mRNA (PMID 29432896)
- [[Gasoline co-treated with 1-Butanol] results in increased abundance of [Particulate Matter co-treated with Polycyclic Aromatic Hydrocarbons]] which results in decreased expression of ATPAF1 mRNA (PMID 29432896)
- [[Gasoline co-treated with 1-Butanol] results in increased abundance of [Particulate Matter co-treated with Polycyclic Aromatic Hydrocarbons]] which results in increased expression of AXIN1 mRNA (PMID 29432896)
- [[Gasoline co-treated with 1-Butanol] results in increased abundance of [Particulate Matter co-treated with Polycyclic Aromatic Hydrocarbons]] which results in increased expression of B4GALT5 mRNA (PMID 29432896)
- [[Gasoline co-treated with 1-Butanol] results in increased abundance of [Particulate Matter co-treated with Polycyclic Aromatic Hydrocarbons]] which results in increased expression of BAIAP2 mRNA (PMID 29432896)
- [[Gasoline co-treated with 1-Butanol] results in increased abundance of [Particulate Matter co-treated with Polycyclic Aromatic Hydrocarbons]] which results in increased expression of BCAR1 mRNA (PMID 29432896)
- [[Gasoline co-treated with 1-Butanol] results in increased abundance of [Particulate Matter co-treated with Polycyclic Aromatic Hydrocarbons]] which results in increased expression of BCL3 mRNA (PMID 29432896)
- [[Gasoline co-treated with 1-Butanol] results in increased abundance of [Particulate Matter co-treated with Polycyclic Aromatic Hydrocarbons]] which results in decreased expression of BEX1 mRNA (PMID 29432896)
- [[Gasoline co-treated with 1-Butanol] results in increased abundance of [Particulate Matter co-treated with Polycyclic Aromatic Hydrocarbons]] which results in increased expression of BHLHE40 mRNA (PMID 29432896)
- [[Gasoline co-treated with 1-Butanol] results in increased abundance of [Particulate Matter co-treated with Polycyclic Aromatic Hydrocarbons]] which results in decreased expression of BICC1 mRNA (PMID 29432896)
- [[Gasoline co-treated with 1-Butanol] results in increased abundance of [Particulate Matter co-treated with Polycyclic Aromatic Hydrocarbons]] which results in increased expression of BIK mRNA (PMID 29432896)
- [[Gasoline co-treated with 1-Butanol] results in increased abundance of [Particulate Matter co-treated with Polycyclic Aromatic Hydrocarbons]] which results in decreased expression of BIRC5 mRNA (PMID 29432896)
- [[Gasoline co-treated with 1-Butanol] results in increased abundance of [Particulate Matter co-treated with Polycyclic Aromatic Hydrocarbons]] which results in decreased expression of BLZF1 mRNA (PMID 29432896)
- [[Gasoline co-treated with 1-Butanol] results in increased abundance of [Particulate Matter co-treated with Polycyclic Aromatic Hydrocarbons]] which results in decreased expression of BMI1 mRNA (PMID 29432896)
- [[Gasoline co-treated with 1-Butanol] results in increased abundance of [Particulate Matter co-treated with Polycyclic Aromatic Hydrocarbons]] which results in increased expression of BNC1 mRNA (PMID 29432896)
- [[Gasoline co-treated with 1-Butanol] results in increased abundance of [Particulate Matter co-treated with Polycyclic Aromatic Hydrocarbons]] which results in decreased expression of BNIP3 mRNA (PMID 29432896)
- [[Gasoline co-treated with 1-Butanol] results in increased abundance of [Particulate Matter co-treated with Polycyclic Aromatic Hydrocarbons]] which results in increased expression of BSG mRNA (PMID 29432896)
- [[Gasoline co-treated with 1-Butanol] results in increased abundance of [Particulate Matter co-treated with Polycyclic Aromatic Hydrocarbons]] which results in decreased expression of BST2 mRNA (PMID 29432896)
- [[Gasoline co-treated with 1-Butanol] results in increased abundance of [Particulate Matter co-treated with Polycyclic Aromatic Hydrocarbons]] which results in decreased expression of BUB1 mRNA (PMID 29432896)
- [[Gasoline co-treated with 1-Butanol] results in increased abundance of [Particulate Matter co-treated with Polycyclic Aromatic Hydrocarbons]] which results in increased expression of C11ORF68 mRNA (PMID 29432896)
- [[Gasoline co-treated with 1-Butanol] results in increased abundance of [Particulate Matter co-treated with Polycyclic Aromatic Hydrocarbons]] which results in increased expression of C12ORF57 mRNA (PMID 29432896)
- [[Gasoline co-treated with 1-Butanol] results in increased abundance of [Particulate Matter co-treated with Polycyclic Aromatic Hydrocarbons]] which results in increased expression of C1ORF116 mRNA (PMID 29432896)
- [[Gasoline co-treated with 1-Butanol] results in increased abundance of [Particulate Matter co-treated with Polycyclic Aromatic Hydrocarbons]] which results in decreased expression of C21ORF58 mRNA (PMID 29432896)
- 1-Butanol inhibits the reaction [C5 protein results in increased activity of RELA protein] (PMID 19284563)
- 1-Butanol inhibits the reaction [C5 protein results in increased activity of SPHK1 protein] (PMID 19284563)
- 1-Butanol inhibits the reaction [C5 protein results in increased phosphorylation of and results in increased activity of MAPK1 protein] (PMID 19346296)
- 1-Butanol inhibits the reaction [C5 protein results in increased phosphorylation of and results in increased activity of MAPK3 protein] (PMID 19346296)
- 1-Butanol inhibits the reaction [C5 protein results in increased phosphorylation of MAPK1 protein] (PMID 19284563)
- 1-Butanol inhibits the reaction [C5 protein results in increased phosphorylation of MAPK3 protein] (PMID 19284563)
- [[Gasoline co-treated with 1-Butanol] results in increased abundance of [Particulate Matter co-treated with Polycyclic Aromatic Hydrocarbons]] which results in decreased expression of CALM2 mRNA (PMID 29432896)
- [[Gasoline co-treated with 1-Butanol] results in increased abundance of [Particulate Matter co-treated with Polycyclic Aromatic Hydrocarbons]] which results in increased expression of CAMK2B mRNA (PMID 29432896)
- [[Gasoline co-treated with 1-Butanol] results in increased abundance of [Particulate Matter co-treated with Polycyclic Aromatic Hydrocarbons]] which results in increased expression of CARD10 mRNA (PMID 29432896)
- [[Gasoline co-treated with 1-Butanol] results in increased abundance of [Particulate Matter co-treated with Polycyclic Aromatic Hydrocarbons]] which results in decreased expression of CASP2 mRNA (PMID 29432896)
- CAT protein inhibits the reaction [1-Butanol results in increased susceptibility to Hydrogen Peroxide] (PMID 20417698)
- [[Gasoline co-treated with 1-Butanol] results in increased abundance of [Particulate Matter co-treated with Polycyclic Aromatic Hydrocarbons]] which results in decreased expression of CAV1 mRNA (PMID 29432896)
- [[Gasoline co-treated with 1-Butanol] results in increased abundance of [Particulate Matter co-treated with Polycyclic Aromatic Hydrocarbons]] which results in increased expression of CAV2 mRNA (PMID 29432896)
- [[Gasoline co-treated with 1-Butanol] results in increased abundance of [Particulate Matter co-treated with Polycyclic Aromatic Hydrocarbons]] which results in increased expression of CBS mRNA (PMID 29432896)
- [[Gasoline co-treated with 1-Butanol] results in increased abundance of [Particulate Matter co-treated with Polycyclic Aromatic Hydrocarbons]] which results in increased expression of CBX4 mRNA (PMID 29432896)
- [[Gasoline co-treated with 1-Butanol] results in increased abundance of [Particulate Matter co-treated with Polycyclic Aromatic Hydrocarbons]] which results in increased expression of CCDC85B mRNA (PMID 29432896)
- [[Gasoline co-treated with 1-Butanol] results in increased abundance of [Particulate Matter co-treated with Polycyclic Aromatic Hydrocarbons]] which results in increased expression of CCL20 mRNA (PMID 29432896)
- [[Gasoline co-treated with 1-Butanol] results in increased abundance of [Particulate Matter co-treated with Polycyclic Aromatic Hydrocarbons]] which results in increased expression of CCN1 mRNA (PMID 29432896)
- [[Gasoline co-treated with 1-Butanol] results in increased abundance of [Particulate Matter co-treated with Polycyclic Aromatic Hydrocarbons]] which results in increased expression of CCND2 mRNA (PMID 29432896)
- 1-Butanol inhibits the reaction [PDGFB protein results in decreased expression of CCND3 protein] (PMID 15919668)
- [[Gasoline co-treated with 1-Butanol] results in increased abundance of [Particulate Matter co-treated with Polycyclic Aromatic Hydrocarbons]] which results in increased expression of CD276 mRNA (PMID 29432896)
- [[Gasoline co-treated with 1-Butanol] results in increased abundance of [Particulate Matter co-treated with Polycyclic Aromatic Hydrocarbons]] which results in increased expression of CD9 mRNA (PMID 29432896)
- [[Gasoline co-treated with 1-Butanol] results in increased abundance of [Particulate Matter co-treated with Polycyclic Aromatic Hydrocarbons]] which results in decreased expression of CDC26 mRNA (PMID 29432896)
- [[Gasoline co-treated with 1-Butanol] results in increased abundance of [Particulate Matter co-treated with Polycyclic Aromatic Hydrocarbons]] which results in increased expression of CDCP1 mRNA (PMID 29432896)
- [[Gasoline co-treated with 1-Butanol] results in increased abundance of [Particulate Matter co-treated with Polycyclic Aromatic Hydrocarbons]] which results in increased expression of CDH1 mRNA (PMID 29432896)
- [[Gasoline co-treated with 1-Butanol] results in increased abundance of [Particulate Matter co-treated with Polycyclic Aromatic Hydrocarbons]] which results in increased expression of CDH3 mRNA (PMID 29432896)
- [[Gasoline co-treated with 1-Butanol] results in increased abundance of [Particulate Matter co-treated with Polycyclic Aromatic Hydrocarbons]] which results in increased expression of CDK10 mRNA (PMID 29432896)
- [[Gasoline co-treated with 1-Butanol] results in increased abundance of [Particulate Matter co-treated with Polycyclic Aromatic Hydrocarbons]] which results in increased expression of CDK5RAP3 mRNA (PMID 29432896)
- [[Gasoline co-treated with 1-Butanol] results in increased abundance of [Particulate Matter co-treated with Polycyclic Aromatic Hydrocarbons]] which results in increased expression of CDKN1A mRNA (PMID 29432896)
- [[Gasoline co-treated with 1-Butanol] results in increased abundance of [Particulate Matter co-treated with Polycyclic Aromatic Hydrocarbons]] which results in increased expression of CEBPG mRNA (PMID 29432896)
- [[Gasoline co-treated with 1-Butanol] results in increased abundance of [Particulate Matter co-treated with Polycyclic Aromatic Hydrocarbons]] which results in increased expression of CEMIP2 mRNA (PMID 29432896)
- [[Gasoline co-treated with 1-Butanol] results in increased abundance of [Particulate Matter co-treated with Polycyclic Aromatic Hydrocarbons]] which results in decreased expression of CENPA mRNA (PMID 29432896)
- [[Gasoline co-treated with 1-Butanol] results in increased abundance of [Particulate Matter co-treated with Polycyclic Aromatic Hydrocarbons]] which results in increased expression of CEP19 mRNA (PMID 29432896)
- [[Gasoline co-treated with 1-Butanol] results in increased abundance of [Particulate Matter co-treated with Polycyclic Aromatic Hydrocarbons]] which results in decreased expression of CEP192 mRNA (PMID 29432896)
- [[Gasoline co-treated with 1-Butanol] results in increased abundance of [Particulate Matter co-treated with Polycyclic Aromatic Hydrocarbons]] which results in decreased expression of CEP85 mRNA (PMID 29432896)
- [[Gasoline co-treated with 1-Butanol] results in increased abundance of [Particulate Matter co-treated with Polycyclic Aromatic Hydrocarbons]] which results in decreased expression of CEPT1 mRNA (PMID 29432896)
- [[Gasoline co-treated with 1-Butanol] results in increased abundance of [Particulate Matter co-treated with Polycyclic Aromatic Hydrocarbons]] which results in increased expression of CFAP251 mRNA (PMID 29432896)
- [[Gasoline co-treated with 1-Butanol] results in increased abundance of [Particulate Matter co-treated with Polycyclic Aromatic Hydrocarbons]] which results in increased expression of CHMP1A mRNA (PMID 29432896)
- 1-Butanol affects the reaction [Acetylcholine promotes the reaction [[CHRNA2 protein binds to CHRNB4 protein] which results in increased transport of Barium]] (PMID 11821649)
- 1-Butanol affects the reaction [Acetylcholine results in increased activity of [CHRNA4 protein binds to CHRNB2 protein]] (PMID 12604691)
- 1-Butanol binds to and results in increased activity of [CHRNA4 protein binds to CHRNB2 protein] (PMID 12604691)
- Dihydro-beta-Erythroidine inhibits the reaction [1-Butanol binds to and results in increased activity of [CHRNA4 protein binds to CHRNB2 protein]] (PMID 12604691)
- Mecamylamine inhibits the reaction [1-Butanol binds to and results in increased activity of [CHRNA4 protein binds to CHRNB2 protein]] (PMID 12604691)
- [[Gasoline co-treated with 1-Butanol] results in increased abundance of [Particulate Matter co-treated with Polycyclic Aromatic Hydrocarbons]] which results in decreased expression of CHST15 mRNA (PMID 29432896)
- [[Gasoline co-treated with 1-Butanol] results in increased abundance of [Particulate Matter co-treated with Polycyclic Aromatic Hydrocarbons]] which results in decreased expression of CHST7 mRNA (PMID 29432896)
- [[Gasoline co-treated with 1-Butanol] results in increased abundance of [Particulate Matter co-treated with Polycyclic Aromatic Hydrocarbons]] which results in increased expression of CITED2 mRNA (PMID 29432896)
- [[Gasoline co-treated with 1-Butanol] results in increased abundance of [Particulate Matter co-treated with Polycyclic Aromatic Hydrocarbons]] which results in increased expression of CITED4 mRNA (PMID 29432896)
- [[Gasoline co-treated with 1-Butanol] results in increased abundance of [Particulate Matter co-treated with Polycyclic Aromatic Hydrocarbons]] which results in increased expression of CKMT1A mRNA (PMID 29432896)
- [[Gasoline co-treated with 1-Butanol] results in increased abundance of [Particulate Matter co-treated with Polycyclic Aromatic Hydrocarbons]] which results in decreased expression of CKS2 mRNA (PMID 29432896)
- [[Gasoline co-treated with 1-Butanol] results in increased abundance of [Particulate Matter co-treated with Polycyclic Aromatic Hydrocarbons]] which results in increased expression of CLCF1 mRNA (PMID 29432896)
- [[Gasoline co-treated with 1-Butanol] results in increased abundance of [Particulate Matter co-treated with Polycyclic Aromatic Hydrocarbons]] which results in decreased expression of CLCN6 mRNA (PMID 29432896)
- [[Gasoline co-treated with 1-Butanol] results in increased abundance of [Particulate Matter co-treated with Polycyclic Aromatic Hydrocarbons]] which results in increased expression of CLDN1 mRNA (PMID 29432896)
- [[Gasoline co-treated with 1-Butanol] results in increased abundance of [Particulate Matter co-treated with Polycyclic Aromatic Hydrocarbons]] which results in increased expression of CLDN7 mRNA (PMID 29432896)
- [[Gasoline co-treated with 1-Butanol] results in increased abundance of [Particulate Matter co-treated with Polycyclic Aromatic Hydrocarbons]] which results in increased expression of CLSTN1 mRNA (PMID 29432896)
- [[Gasoline co-treated with 1-Butanol] results in increased abundance of [Particulate Matter co-treated with Polycyclic Aromatic Hydrocarbons]] which results in increased expression of CMIP mRNA (PMID 29432896)
- [[Gasoline co-treated with 1-Butanol] results in increased abundance of [Particulate Matter co-treated with Polycyclic Aromatic Hydrocarbons]] which results in increased expression of CMTM3 mRNA (PMID 29432896)
- [[Gasoline co-treated with 1-Butanol] results in increased abundance of [Particulate Matter co-treated with Polycyclic Aromatic Hydrocarbons]] which results in increased expression of COA8 mRNA (PMID 29432896)
- [[Gasoline co-treated with 1-Butanol] results in increased abundance of [Particulate Matter co-treated with Polycyclic Aromatic Hydrocarbons]] which results in increased expression of COL17A1 mRNA (PMID 29432896)
